UTP + D-Glucose 1-phosphate = Pyrophosphate + UDP-D-glucose ( Galactose metabolism )

Organism: Homo sapiens
Source: INOH (Pathway Commons 12) MI0025378

Steps:

Reaction 1: Phosphorylation reaction
Inputs: D-Glucose 1-phosphate + UTP
Outputs: UDP-D-glucose + Pyrophosphate
Reversible.
Takes place in: cell
Enzyme or catalyst: UGP2
Where:
  D-Glucose 1-phosphate = alpha-D-glucose 1-phosphate
Follows, from another pathway: UDP-D-glucose + D-Galactose 1-phosphate = D-Glucose 1-phosphate + UDP-D-galactose ( Galactose metabolism ); UDP-D-glucose = UDP-D-galactose ( Galactose metabolism )

Members (1): UGP2